Ortholog: chemotaxis protein methyltransferase WspC
KEGG ortholog K13486
Symbol: wspC

Pathways
- Two-component system (map02020)

Genes in model organisms
- Pseudomonas aeruginosa PAO1: wspC

Cross-references
- COG: COG1352

References
- Guvener ZT and Harwood CS. Subcellular location characteristics of the Pseudomonas aeruginosa GGDEF protein, WspR, indicate that it produces cyclic-di-GMP in response to growth on surfaces. Mol Microbiol 66:1459-73 (2007) doi:10.1111/j.1365-2958.2007.06008.x
- Bantinaki E et al. Adaptive divergence in experimental populations of Pseudomonas fluorescens. III. Mutational origins of wrinkly spreader diversity. Genetics 176:441-53 (2007) doi:10.1534/genetics.106.069906
- Hickman JW et al. A chemosensory system that regulates biofilm formation through modulation of cyclic diguanylate levels. Proc Natl Acad Sci U S A 102:14422-7 (2005) doi:10.1073/pnas.0507170102
